Reaction: N-Methyl-N-{2-[(1-naphthylsulfonyl)amino]-5-[(1-naphthylsulfonyl)oxy]benzoyl}-L-glutamic acid + MurA <-> Enzyme-inhibitor complex (SABIO-RK)

Enterobacter cloacae: enzyme, murA (P33038). Source: A novel inhibitor that suspends the induced fit mechanism of UDP-N- acetylglucosamine enolpyruvyl transferase (MurA) (PMID 15701635).
  - N-Methyl-N-{2-[(1-naphthylsulfonyl)amino]-5-[(1-naphthylsulfonyl)oxy]benzoyl}-L-glutamic acid + MurA => Enzyme-inhibitor complex